Regulon: HpxS regulon
Organism: Serratia proteamaculans 568
Source: RegPrecise 3
Regulator type: Transcription factor
Size: 3 genes in 1 operons
Method: comparative genomics reconstruction; positions are relative to the first gene's start codon
Biological process: Allantoin utilization
Regulator family: GntR/Others
Regulator locus tag: Spro_0914
Regulog: HpxS - Enterobacteriales

Regulated operons:
Operon hpxS-hyuE-hpxB
  Sites: TTTTGTATACAAAA at -66 (score 5.5); TCTTGTATACGATT at -44 (score 4.8)
  hpxS (Spro_0914): Transcriptional regulator for allantoin utilization, GntR family
  hyuE (Spro_0915): Hydantoin racemase (EC 5.1.99.-)
  hpxB (Spro_0916): Allantoinase, urate catabolism protein
